(GlcNAc)2 (Man)8 (P)2 (Asn)1
KEGG glycan G11923

Properties:
* Mass: 1863.5 (Asn)
* Composition: (GlcNAc)2 (Man)8 (P)2 (Asn)1

Cross-references:
* CCSD
* GlyTouCan: G37422MB
* JCGGDB: JCGG-STR000190
